A pathway in Anopheles gambiae.

Interactions:
- D-Glucose -> Sorbitol (promoted by AgaP_AGAP011050 (LOC1269450))
- D-Glucose -> glycolysis (dashed line)
- Sorbitol -> D-Fructose (promoted by SORD)
- D-Fructose -> Fructose 1-phosphate (promoted by Fructokinase (LOC1273476))
- Fructose 1-phosphate -> Dihydroxyacetone phosphate
- Fructose 1-phosphate -> Glyceraldehyde (promoted by ALDOB (Ald1))
- Dihydroxyacetone phosphate -> D-Glyceraldehyde 3-phosphate
- D-Glyceraldehyde 3-phosphate -> glycolysis (dashed line)
- Glyceraldehyde -> D-Glyceraldehyde 3-phosphate

Genes and proteins (3): LOC1273476, Ald1, LOC1269450

Metabolites: Sorbitol, D-Glucose, D-Fructose, Dihydroxyacetone phosphate, Glyceraldehyde, Fructose 1-phosphate, D-Glyceraldehyde 3-phosphate

This is the pathway: Polyol pathway
Organism: Anopheles gambiae. WikiPathways WP1236.
This pathway was inferred from Homo sapiens pathway WP690(r29659)] with a 75% conversion rate.
Classified as: polyol pathway

When glucose is unused, it is metabolized via the polyol pathway. This pathway consists of two main enzymatic steps. First, glucose is reduced to sorbitol by aldose reductase. In this step, NADPH is oxidized to NADP+. The next step is the oxidation of sorbitol to D-fructose by sorbitol dehydrogenase.
Fructose can then be phosphorylated by fructokinase and subsequently be metabolized via dihydroxyacetone phosphate or glyceraldehyde to D-glyceraldehyde 3-phosphate, which can be used as a substrate in the process of glycolysis.
The sorbitol pathway plays a role in diabetic renal complications because aldose reductase metabolizes the excess of glucose to toxic metabolites that induce hyperfiltration and glomerular dysfunction.

References:
- Dunlop M (2000) Aldose reductase and the role of the polyol pathway in diabetic nephropathy. Kidney Int Suppl. PMID 10997684
- Tolan DR (1995) Molecular basis of hereditary fructose intolerance: mutations and polymorphisms in the human aldolase B gene. Hum Mutat. PMID 8535439
- Brownlee M (2001) Biochemistry and molecular cell biology of diabetic complications. Nature. PMID 11742414